Pathway figure: Microbial production of isoquinoline alkaloids as plant secondary metabolites based on metabolic engineering research
Paper: Microbial production of isoquinoline alkaloids as plant secondary metabolites based on metabolic engineering research. Fumihiko SATO, et al. Proc Jpn Acad Ser B Phys Biol Sci. 2013 May 10;89(5):165-182. PMC3722365, F3

Caption: Outline of metabolic engineering in transgenic E. californica cells. (A) Overexpression of the rate-limiting enzyme, norcoclaurine 6-O-methyltransferase (6OMT), using C. japonica cDNA in California poppy cells led to an increase in the accumulation of the main alkaloid of the cells, sanguinarine, as shown by the upward arrow. (B) Introduction of a branch pathway with scoulerine 9-O-methyltransferase (SMT) also induced a marked shift in the metabolic flow, as shown by the arrows. SMT overexpression led to a significant reduction in the accumulation of sanguinarine-type alkaloids with two methylenedioxy ring structures, but induced the production of protoberberine-type alkaloids, such as berberine and columbamine, and of allocryptopine- and chelerythrine-type alkaloids with one methylenedioxy ring and two methoxy groups. (C) The shutdown of the berberine bridge enzyme (BBE) expression with an RNAi vector clearly downregulated the accumulation of sanguinarine and the intermediate scoulerine, as shown by the downward arrow. In contrast, RNAi of BBE induced a marked accumulation of reticuline, which is a substrate of BBE, as shown by the upward arrow.
